RORC: innate immunity interactions
Curated in InnateDB. Organism: Homo sapiens.

RXRA interacts with RORC (physical association; RORC dna). chromatin immunoprecipitation assay, lymphoid cell, PMID 24670648